Curated chemical-gene interactions, Comparative Toxicogenomics Database
Organism: Homo sapiens

Interactions in context:
- the compound binds to and results in increased metabolism of ALB protein (PMID 21142195)

Compound: brevetoxin B (MeSH C043466)
